# HAPLN2
Organism: Homo sapiens
Identifier: Q9GZV7
Protein name: Hyaluronan and proteoglycan link protein 2

Regulation collected from pathway and interaction resources:
1. AR (Androgen receptor) regulates transcription of HAPLN2 [HTRIdb; PMID 20610535]

Intercellular roles and location: ecm, extracellular, secreted